GABPB2 (GA binding protein transcription factor subunit beta 2)
Homo sapiens, CollecTRI2

Regulator class: other regulator or complex
Content: signed links from curated resources and from text mining of abstracts (ExTRI2); counts in brackets are statements of an increase or a decrease

Targets with no sign in the literature, given a positive sign by the database's default rules (1):
- RPS3A (ribosomal protein S3A): TRRUST; PMID 12463423
